Organism: Rhodopseudomonas palustris (strain ATCC BAA-98 / CGA009)

Sub-pathway: 5-amino-1-(5-phospho-D-ribosyl)imidazole from N(2)-formyl-N(1)-(5-phospho-D-ribosyl)glycinamide
Step 1 of 2: Phosphoribosylformylglycinamidine synthase subunit PurL, gene purL (RPA1597), UniProt Q6N9F2, EC 6.3.5.3
  N(2)-formyl-N(1)-(5-phospho-beta-D-ribosyl)glycinamide + L-glutamine + ATP + H2O = 2-formamido-N(1)-(5-O-phospho-beta-D-ribosyl)acetamidine + L-glutamate + ADP + phosphate + H(+) [RHEA:17129]
  Location: Cytoplasm
  Evidence for the pathway: by sequence model
Step 1 of 2: Phosphoribosylformylglycinamidine synthase subunit PurQ, gene purQ (RPA3818), UniProt Q6N376, EC 6.3.5.3, 3.5.1.2
  N(2)-formyl-N(1)-(5-phospho-beta-D-ribosyl)glycinamide + L-glutamine + ATP + H2O = 2-formamido-N(1)-(5-O-phospho-beta-D-ribosyl)acetamidine + L-glutamate + ADP + phosphate + H(+) [RHEA:17129]
  L-glutamine + H2O = L-glutamate + NH4(+) [RHEA:15889]
  Location: Cytoplasm
  Evidence for the pathway: by sequence model
Step 2 of 2: Phosphoribosylformylglycinamidine cyclo-ligase, gene purM (RPA3051), UniProt Q6N5C8, EC 6.3.3.1
  2-formamido-N(1)-(5-O-phospho-beta-D-ribosyl)acetamidine + ATP = 5-amino-1-(5-phospho-beta-D-ribosyl)imidazole + ADP + phosphate + H(+) [RHEA:23032]
  Location: Cytoplasm
  Evidence for the pathway: by sequence model

Pathway: IMP biosynthesis via de novo pathway (purine metabolism) in Rhodopseudomonas palustris (strain ATCC BAA-98 / CGA009).
